Protein SCO2 homolog, mitochondrial (gene SCO2, UniProt O43819, HMDBP08257, locus 22q13.33)

Organism: Homo sapiens
Location: Mitochondrion
General function: Involved in copper ion binding
Specific function: Acts as a copper chaperone, transporting copper to the Cu(A) site on the cytochrome c oxidase subunit II (COX2)
Domains: SCO1-SenC (PF02630)

Associated metabolites
Copper

Gene Ontology
Component: membrane; organelle membrane; organelle inner membrane; mitochondrial inner membrane; cell part
Function: ion binding; copper ion binding; cation binding; metal ion binding; binding; transition metal ion binding
Process: establishment of localization; transport; cellular component organization or biogenesis; cellular homeostasis; cell redox homeostasis; cellular process; cellular copper ion homeostasis; respiratory chain complex iv assembly; copper ion transport; cellular protein complex assembly; macromolecular complex assembly; cellular component assembly; cellular component organization; ion transport; biological regulation; regulation of biological quality; protein complex assembly; cation transport; metal ion transport; transition metal ion transport; homeostatic process; chemical homeostasis; ion homeostasis; cellular ion homeostasis; cellular cation homeostasis; cellular di-, tri-valent inorganic cation homeostasis

References
PMID 15489334, PMID 15461802, PMID 12529303, PMID 10545952, PMID 17850752, PMID 10749987, PMID 11673586